L-phenylalanine degradation in Bordetella bronchiseptica (strain ATCC BAA-588 / NCTC 13252 / RB50) (Alcaligenes bronchisepticus)

Class: Amino-acid degradation

Sub-pathway: acetoacetate and fumarate from L-phenylalanine
Step 4 of 6: Homogentisate 1,2-dioxygenase, gene hmgA (BB0892), UniProt Q7WNZ3, EC 1.13.11.5
  homogentisate + O2 = 4-maleylacetoacetate + H(+) [RHEA:15449]
  Cofactors: Fe cation
  Evidence for the pathway: by sequence model
